Relations of Homo sapiens quinoline-4,6-diol in Recon X, through Pathway Commons
The pairs below are inferred automatically from reactions and complexes. Any citations are for those, not for the pair itself.

quinoline-4,6-diol is produced from 5-hydroxykynurenamine [PMID 8920635, 9653080, 15035803].